Cell type: Phloem, root
Species: Zea mays
Database: GreenCells
Tissue: root

Published markers (6):
- Zm00001d012350: ZmOPL2; https://pubmed.ncbi.nlm.nih.gov/33964211/
- Zm00001d013603: ZmCVP2; https://pubmed.ncbi.nlm.nih.gov/33964211/
- Zm00001d027854: ZmSUT1; https://academic.oup.com/plphys/article/172/3/1876/6115893
- Zm00001d038269: ZmOPS; https://pubmed.ncbi.nlm.nih.gov/33964211/
- Zm00001d043878: RUM1; https://pubmed.ncbi.nlm.nih.gov/33964211/
- Zm00001d049540: NAC77; https://pubmed.ncbi.nlm.nih.gov/33964211/
